One subsystem of Chang2011_MetabolicNetworkReconstruction_ChlamydomonasReinhardtii (BioModels MODEL1106200000), a genome-scale metabolic model of Chlamydomonas reinhardtii: 13 reactions and 11 genes.

1. Pyridoxal 5-phosphate synthase, EC 4.3.3.6
   D-glyceraldehyde 3-phosphate + L-Glutamine + D-Ribulose 5-phosphate => L-Glutamate + H+ + 3 H2O + Phosphate + Pyridoxal phosphate  (cytosol)
   Genes: CRv4_Au5.s15.g5929.t1 and CRv4_Au5.s3.g10491.t1

2. Pyridoxal-5'-phosphate phosphohydrolase, EC 3.1.3.74
   H2O + Pyridoxal phosphate => Phosphate + Pyridoxal  (cytosol)
   Genes: CRv4_Au5.s3.g10524.t1 or CRv4_Au5.s10.g407.t1 or CRv4_Au5.s6.g12827.t1 or CRv4_Au5.s6.g12827.t2

3. Pyridoxal:oxygen 4-oxidoreductase, EC 1.2.3.8
   H2O + O2 + Pyridoxal => 4-Pyridoxate + H+ + Hydrogen peroxide  (cytosol)
   Genes: CRv4_Au5.s18.g7940.t1

4. ATP:pyridoxal 5'-phosphotransferase, EC 2.7.1.35
   ATP + Pyridoxal => ADP + H+ + Pyridoxal phosphate  (cytosol)
   Genes: CRv4_Au5.s3.g10627.t1

5. Pyridoxine:NADP+ 4-oxidoreductase, EC 1.1.1.65
   H+ + Nicotinamide adenine dinucleotide phosphate - reduced + Pyridoxal <=> Nicotinamide adenine dinucleotide phosphate + Pyridoxine  (cytosol)
   Genes: CRv4_Au5.s18.g8000.t1

6. ATP:pyridoxine 5'-phosphotransferase, EC 2.7.1.35
   ATP + Pyridoxine => ADP + H+ + Pyridoxine phosphate  (cytosol)
   Genes: CRv4_Au5.s3.g10627.t1

7. Pyridoxine 5-phosphate:oxygen oxidoreductase, EC 1.4.3.5
   O2 + Pyridoxine phosphate => Hydrogen peroxide + Pyridoxal phosphate  (cytosol)
   Genes: CRv4_Au5.s2.g8702.t1 or CRv4_Au5.s8.g15027.t1

8. Pyridoxine-5'-phosphate phosphohydrolase, EC 3.1.3.74
   H2O + Pyridoxine phosphate => Phosphate + Pyridoxine  (cytosol)
   Genes: CRv4_Au5.s3.g10524.t1 or CRv4_Au5.s10.g407.t1 or CRv4_Au5.s6.g12827.t1 or CRv4_Au5.s6.g12827.t2

9. Pyridoxine:oxygen oxidoreductase (deaminating), EC 1.1.3.12, 1.4.3.5
   O2 + Pyridoxine => Hydrogen peroxide + Pyridoxal  (cytosol)
   Genes: CRv4_Au5.s2.g8702.t1 or CRv4_Au5.s8.g15027.t1

10. Pyridoxamine-5'-phosphate:oxygen oxidoreductase (deaminating), EC 1.4.3.5
   H2O + O2 + Pyridoxamine phosphate => Hydrogen peroxide + Ammonium + Pyridoxal phosphate  (cytosol)
   Genes: CRv4_Au5.s2.g8702.t1 or CRv4_Au5.s8.g15027.t1

11. Pyridoxamine-5'-phosphate phosphohydrolase
   H2O + Pyridoxamine phosphate => Phosphate + Pyridoxamine  (cytosol)
   Genes: CRv4_Au5.s3.g10524.t1 or CRv4_Au5.s10.g407.t1 or CRv4_Au5.s6.g12827.t1 or CRv4_Au5.s6.g12827.t2

12. ATP:pyridoxal 5'-phosphotransferase, EC 2.7.1.35
   ATP + Pyridoxamine => ADP + H+ + Pyridoxamine phosphate  (cytosol)
   Genes: CRv4_Au5.s3.g10627.t1

13. Pyridoxamine:oxygen oxidoreductase (deaminating), EC 1.4.3.5
   H2O + O2 + Pyridoxamine => Hydrogen peroxide + Ammonium + Pyridoxal  (cytosol)
   Genes: CRv4_Au5.s2.g8702.t1 or CRv4_Au5.s8.g15027.t1

Subsystem: Vitamin B6 metabolism